ANK1 (ankyrin 1, erythrocytic)
Signalling relations curated in SPIKE. Organism: Homo sapiens.

- Upstream: CREB1 activates (+) ANK1 by transcription regulation. CREB1 TF target genes [Sherman 2010, PMID 20864035]
- Interacts with: OBSCN [PMID 12527750]